Protein: Spag9 (sperm associated antigen 9)
Species: Mus musculus
Database: PhosphoSitePlus regulatory sites
Protein type: Adaptor/scaffold; Cancer Testis Antigen (CTA)
UniProt: Q58A65-2

Modified sites with a known effect (1):
- T351 phosphorylation: SGYKGSStPTKGIEN | function: molecular association, regulation | protein binding: FOXK2 (induced); PLK1 (induced); FOXK1 (induced) | PMID 26468278
